Aladorian
KEGG drug group DG02040

Members
D10304  Aladorian (USAN/INN)
D10305  Aladorian sodium (USAN)
